MNXR203277: reaction in the MetaNetX namespace

Reaction: S-adenosyl-L-homocysteine + N-methyl-4-hydroxy-3,5-dimethoxyphenethylamine + H(+) = S-adenosyl-L-methionine + 4-hydroxy-3,5-dimethoxyphenethylamine
Mass and charge balanced.
Compounds:
- S-adenosyl-L-homocysteine (MNXM1102167; chebi:57856), C14H20N6O5S, charge 0, SMILES NC1=NC=NC2=C1N=CN2[C@@H]1O[C@H](CSCC[C@H]([NH3+])C(=O)[O-])[C@@H](O)[C@H]1O
- N-methyl-4-hydroxy-3,5-dimethoxyphenethylamine (MNXM1411837; chebi:231777), C11H18NO3, charge 1, SMILES C[NH2+]CCC1=CC(OC)=C(O)C(OC)=C1
- H(+) (MNXM1; mnx:PROTON), H, charge 1, SMILES [H+]
- S-adenosyl-L-methionine (MNXM1363767; chebi:59789), C15H23N6O5S, charge 1, SMILES C[S+](CC[C@H]([NH3+])C(=O)[O-])C[C@H]1O[C@@H](N2C=NC3=C2N=CN=C3N)[C@H](O)[C@@H]1O
- 4-hydroxy-3,5-dimethoxyphenethylamine (MNXM1411830; chebi:231768), C10H16NO3, charge 1, SMILES COC1=CC(CC[NH3+])=CC(OC)=C1O

The same reaction in each source database:
- Rhea 81027: 4-hydroxy-3,5-dimethoxyphenethylamine + S-adenosyl-L-methionine = N-methyl-4-hydroxy-3,5-dimethoxyphenethylamine + S-adenosyl-L-homocysteine + H(+)
